Pathway figure: Metabolic features of CSCs
Paper: The metabolic profiles of cancer stem cells. Zuzana Tylichova, et al. Stem Cell Res Ther. 2026;17(NA). PMC13185360, F3
Candidate Homo sapiens genes, from OCR of the figure and alias matching: CD36, ACLY, FASN, CUL3, KEAP1

Caption: Metabolic features of CSCs. A Glucose and glutamine support anabolic metabolism. In CSCs, increased expression of GLUT transporters and glutamine uptake can fuel OXPHOS and biosynthetic pathways. B CSCs show pronounced metabolic flexibility, shifting between glycolysis and OXPHOS depending on proliferative or quiescent states. C CSCs enhance lipid synthesis and storage via ACLY, ACC, FASN, ACS, and SCD1 enzymes, contributing to membrane remodeling, signaling, and survival. Fatty-acid oxidation, initiated by CPT1, provides ATP and supports survival under stress. D CSCs maintain low ROS by activating the Nrf2, which induces transcription of antioxidant and detoxifying enzymes. Controlled redox balance is essential for CSC survival and therapy resistance. E Metabolite-derived post-translational modifications (acetylation, lactylation, succinylation, etc.) link metabolic state to epigenetic regulation of stemness. F CSCs rely on enhanced proteostasis—reduced proteasome activity, elevated chaperones (e.g., HSP70, HSP90), and selective autophagy—to maintain protein quality and stemness under stress. Arrows indicate CSC-specific upregulation or downregulation of each pathway component. ACC acetyl-CoA carboxylase, ACLY ATP citrate lyase, ACS acyl-CoA synthetase, ASCT2 Alanine/Serine/Cysteine Transporter 2, CPT1 carnitine palmitoyltransferase 1, E1 ubiquitin-activating enzyme, E2 ubiquitin-conjugating enzyme, E3 ubiquitin ligase, FASN fatty acid synthase, GLUT glucose transporter, HSP heat shock protein, NRF2/Keap1 nuclear factor erythroid 2-related factor 2/Kelch-like ECH-associated protein 1, OXPHOS oxidative phosphorylation, ROS reactive oxygen species, SCD1 Stearoyl-CoA desaturase-1, TCA tricarboxylic acid cycle, Ub ubiquitin, ΔΨm mitochondrial membrane potential
